MNXR188655: PGSA HP

Reaction: CMP (MNXM1103302) + Phosphatidylglycerol phosphate Hp specific (MNXM12655) = sn-glycerol 3-phosphate (MNXM66) + CDP-Diacylglycerol Hp specific (MNXM7157)
Not balanced or not checked.
Compounds:
- CMP (MNXM1103302; chebi:60377), C9H12N3O8P, charge -2, SMILES NC1=NC(=O)N([C@@H]2O[C@H](COP(=O)([O-])[O-])[C@@H](O)[C@H]2O)C=C1
- Phosphatidylglycerol phosphate Hp specific (MNXM12655; biggM:pgp_HP)
- sn-glycerol 3-phosphate (MNXM66; chebi:57597), C3H7O6P, charge -2, SMILES O=P([O-])([O-])OC[C@H](O)CO
- CDP-Diacylglycerol Hp specific (MNXM7157; biggM:cdpdag_HP)
EC numbers: 2.7.8.5 (CDP-diacylglycerol--glycerol-3-phosphate 1-phosphatidyltransferase)

The same reaction in each source database:
- BiGG PGSA_HP (PGSA HP): CMP C9H12N3O8P + H+ + Phosphatidylglycerol phosphate Hp specific = Glycerol 3-phosphate + CDP-Diacylglycerol Hp specific
- ModelSEED rxn10949 (PGSA_HP; PhosphatidylglycerolsynthaseHpspecific): Glycerol-3-phosphate + CDP-DiacylglycerolHpspecific = CMP + H+ + PhosphatidylglycerolphosphateHpspecific
